Fzd5+Lrp5
Organism: Mus musculus

Ligands in cell-cell communication lists:
1. Wnt1 (Proto-oncogene Wnt-1): listed by CellChatDB v2, LIANA mouse consensus; WNT signalling; secreted signaling; KEGG: mmu04310; PMID 23209147
2. Wnt10a (Protein Wnt-10a): listed by CellChatDB v2, LIANA mouse consensus; WNT signalling; secreted signaling; KEGG: mmu04310; PMID 23209147
3. Wnt10b (Protein Wnt-10b): listed by CellChatDB v2, LIANA mouse consensus; WNT signalling; secreted signaling; KEGG: mmu04310; PMID 23209147
4. Wnt16 (Protein Wnt-16): listed by CellChatDB v2, LIANA mouse consensus; WNT signalling; secreted signaling; KEGG: mmu04310; PMID 23209147
5. Wnt2 (Protein Wnt-2): listed by CellChatDB v2, LIANA mouse consensus; WNT signalling; secreted signaling; KEGG: mmu04310; PMID 23209147
6. Wnt2b (Protein Wnt-2b): listed by CellChatDB v2, LIANA mouse consensus; WNT signalling; secreted signaling; KEGG: mmu04310; PMID 23209147
7. Wnt3 (Proto-oncogene Wnt-3): listed by CellChatDB v2, LIANA mouse consensus; WNT signalling; secreted signaling; KEGG: mmu04310; PMID 23209147
8. Wnt3a (Protein Wnt-3a): listed by CellChatDB v2, LIANA mouse consensus; WNT signalling; secreted signaling; KEGG: mmu04310; PMID 23209147
9. Wnt4 (Protein Wnt-4): listed by CellChatDB v2, LIANA mouse consensus; WNT signalling; secreted signaling; KEGG: mmu04310; PMID 23209147
10. Wnt6 (Protein Wnt-6): listed by CellChatDB v2, LIANA mouse consensus; WNT signalling; secreted signaling; KEGG: mmu04310; PMID 23209147
11. Wnt7a (Protein Wnt-7a): listed by CellChatDB v2, LIANA mouse consensus; WNT signalling; secreted signaling; KEGG: mmu04310; PMID 23209147
12. Wnt7b (Protein Wnt-7b): listed by CellChatDB v2, LIANA mouse consensus; WNT signalling; secreted signaling; KEGG: mmu04310; PMID 23209147
13. Wnt8a (Protein Wnt-8a): listed by CellChatDB v2, LIANA mouse consensus; WNT signalling; secreted signaling; KEGG: mmu04310; PMID 23209147
14. Wnt8b (Protein Wnt-8b): listed by CellChatDB v2, LIANA mouse consensus; WNT signalling; secreted signaling; KEGG: mmu04310; PMID 23209147
15. Wnt9a (Protein Wnt-9a): listed by CellChatDB v2, LIANA mouse consensus; WNT signalling; secreted signaling; KEGG: mmu04310; PMID 23209147
16. Wnt9b (Protein Wnt-9b): listed by CellChatDB v2, LIANA mouse consensus; WNT signalling; secreted signaling; KEGG: mmu04310; PMID 23209147
17. Wnt5b (Protein Wnt-5b): listed by LIANA mouse consensus